Relations of Homo sapiens WFDC8 in Comparative Toxicogenomics Database, through Pathway Commons

WFDC8 is affected by perfluorohexanesulfonic acid [PMID 25812627]; perfluorononanoic acid [PMID 25812627]; perfluorooctanoic acid [PMID 25812627].